Text mining of the figure suggests these Homo sapiens genes: RAF1, EGFR, EGF

Caption: Schematic of new model of EGF activated ERK pathway: This is a schematic of our new model of the EGF activated ERK pathway which was developed from the original [] EGF model. The new model considers receptor production and degradation as well as the Ras and Rap1 pathways leading to the activation of ERK. We used this model to investigate the effects of a number of cancerous alterations such as a Ras mutation, B-Raf mutation, EGFR mutation, and EGFR overexpression; all these cancerous alterations are highlighted in red.
Paper: Computational modelling of cancerous mutations in the EGFR/ERK signalling pathway. Richard J Orton, et al. BMC Syst Biol. 2009;3:100-100. PMC2764635, F3
Pathway figure: New model of EGF activated ERK pathway: This is a schematic of our new model of the EGF activated ERK pathway which was developed from the original  EGF model
